Type: small molecule
Organism: Homo sapiens

Targets:
1. [this small molecule] up-regulates the quantity of IMP (small molecule) as its precursor. PMID 1631143

Regulator: adenosine 5'-monophosphate
Identifier: CHEBI:16027